# Liothyronine
Organism: Homo sapiens

Receptors in cell-cell communication lists:
- THRA (Thyroid hormone receptor alpha): listed by MEBOCOST, MetaLinksDB; metabolite nuclear receptor; metabolite activation; metabolite binding; score 994; metabolite inhibition
- THRB (Thyroid hormone receptor beta): listed by MEBOCOST, MetaLinksDB; metabolite nuclear receptor; metabolite activation; metabolite binding; score 995
- ADORA1 (Adenosine receptor A1): listed by MetaLinksDB; metabolite binding; score 354
- AR (Androgen receptor): listed by MetaLinksDB; metabolite binding; score 863
- ESR1 (Estrogen receptor): listed by MetaLinksDB; metabolite binding; score 418
- ESR2 (Estrogen receptor beta): listed by MetaLinksDB; metabolite binding; score 335
- ESRRA (Steroid hormone receptor ERR1): listed by MetaLinksDB; metabolite binding; score 335
- ESRRB (Steroid hormone receptor ERR2): listed by MetaLinksDB; metabolite binding; score 335
- ESRRG (Estrogen-related receptor gamma): listed by MetaLinksDB; metabolite binding; score 335
- NR0B1 (Nuclear receptor subfamily 0 group B member 1): listed by MetaLinksDB; metabolite binding; score 335
- NR0B2 (Nuclear receptor subfamily 0 group B member 2): listed by MetaLinksDB; metabolite binding; score 335
- NR1H2 (Oxysterols receptor LXR-beta): listed by MetaLinksDB; metabolite binding; score 335
- NR1H3 (Oxysterols receptor LXR-alpha): listed by MetaLinksDB; metabolite binding; score 335
- NR1H4 (Bile acid receptor): listed by MetaLinksDB; metabolite binding; score 335
- NR1I2 (Nuclear receptor subfamily 1 group I member 2): listed by MetaLinksDB; metabolite binding; score 335
- NR1I3 (Nuclear receptor subfamily 1 group I member 3): listed by MetaLinksDB; metabolite binding; score 335
- NR2C1 (Nuclear receptor subfamily 2 group C member 1): listed by MetaLinksDB; metabolite binding; score 335
- NR2C2 (Nuclear receptor subfamily 2 group C member 2): listed by MetaLinksDB; metabolite binding; score 335
- NR2E1 (Nuclear receptor subfamily 2 group E member 1): listed by MetaLinksDB; metabolite binding; score 335
- NR2F1 (COUP transcription factor 1): listed by MetaLinksDB; metabolite binding; score 335
- NR2F2 (COUP transcription factor 2): listed by MetaLinksDB; metabolite binding; score 335
- NR2F6 (Nuclear receptor subfamily 2 group F member 6): listed by MetaLinksDB; metabolite binding; score 335
- NR3C1 (Glucocorticoid receptor): listed by MetaLinksDB; metabolite binding; score 389
- NR3C2 (Mineralocorticoid receptor): listed by MetaLinksDB; metabolite binding; score 335
- NR6A1 (Nuclear receptor subfamily 6 group A member 1): listed by MetaLinksDB; metabolite binding; score 335
- PGR (Progesterone receptor): listed by MetaLinksDB; metabolite binding; score 395
- PPARD (Peroxisome proliferator-activated receptor delta): listed by MetaLinksDB; metabolite binding; score 335
- PPARG (Peroxisome proliferator-activated receptor gamma): listed by MetaLinksDB; metabolite binding; score 335
- RARA (Retinoic acid receptor alpha): listed by MetaLinksDB; metabolite binding; score 335
- RARB (Retinoic acid receptor beta): listed by MetaLinksDB; metabolite binding; score 335
- RARG (Retinoic acid receptor gamma): listed by MetaLinksDB; metabolite binding; score 335
- RXRA (Retinoic acid receptor RXR-alpha): listed by MetaLinksDB; metabolite binding; score 863
- RXRB (Retinoic acid receptor RXR-beta): listed by MetaLinksDB; metabolite binding; score 335
- RXRG (Retinoic acid receptor RXR-gamma): listed by MetaLinksDB; metabolite binding; score 335
- SLC16A2 (Monocarboxylate transporter 8): listed by MEBOCOST; metabolite transporter
- VDR (Vitamin D3 receptor): listed by MetaLinksDB; metabolite binding; score 335